Ortholog: O-antigen biosynthesis rhamnosyltransferase
KEGG ortholog K24657
Symbol: wbpZ
EC: 2.4.1.-

Functional classification
  KEGG Orthology (KO) > Brite Hierarchies > Protein families: metabolism > Lipopolysaccharide biosynthesis proteins
  Lipopolysaccharide biosynthesis proteins > O-antigen repeat unit

Genes in model organisms
  Pseudomonas aeruginosa PAO1: wbpZ

Cross-references
  COG: COG0438
  CAZy: GT4

References
  Rocchetta HL et al. Three rhamnosyltransferases responsible for assembly of the A-band D-rhamnan polysaccharide in Pseudomonas aeruginosa: a fourth transferase, WbpL, is required for the initiation of both A-band and B-band lipopolysaccharide synthesis. Mol Microbiol 28:1103-19 (1998) PMID:9680202
  Wang S et al. Biosynthesis of the Common Polysaccharide Antigen of Pseudomonas aeruginosa PAO1: Characterization and Role of GDP-D-Rhamnose:GlcNAc/GalNAc-Diphosphate-Lipid alpha1,3-D-Rhamnosyltransferase WbpZ. J Bacteriol 197:2012-9 (2015) doi:10.1128/JB.02590-14
